Peroxisome biogenesis
Organism: Homo sapiens
Source: UniProt keyword, keyword

Members (11):
1. ACOT8, PEX1, PEX10, PEX11A, PEX11B, PEX16, PEX19, PEX2, PEX3, PEX6, SEC16B